Reaction class: C1y-C5x:C6a+*-*+O5x:C1x+N2x-C1x+N2x
KEGG reaction class RC01054 (atom-type changes at the reaction centre, the different atoms and the matched atoms)

[Substrate-product pairs]
  Photinus luciferin / Oxidized Photinus luciferin

[Reactions]
  Photinus luciferin + Oxygen + ATP <=> Oxidized Photinus luciferin + hn + AMP + Diphosphate + CO2 (R04036)
